Organism: Homo sapiens

Steps in order:

Step 1. Active PLCG1 hydrolyses PIP2
Inositol 1,4,5-triphosphate (IP3) is a second messenger produced by phospholipase C (PLC) metabolism of phosphoinositol 4,5-bisphosphate (PIP2) (Canossa et al. 2001).
Inputs: PIP2 [plasma membrane] + H2O [cytosol]
Outputs: DAG [plasma membrane] + IP3 [cytosol] + H+ [cytosol]
Catalysed by: p-PLCG1 [plasma membrane], phosphatidylinositol-4,5-bisphosphate phospholipase C activity (EC 3.1.4.11)
Where:
  PIP2 = 1-phosphatidyl-1D-myo-inositol 4,5-bisphosphate(5-)
  DAG = 1,2-diacyl-sn-glycerol
  IP3 = 1D-myo-inositol 1,4,5-trisphosphate(6-)
  p-PLCG1: with O4'-phospho-L-tyrosine at 472, O4'-phospho-L-tyrosine at 771, O4'-phospho-L-tyrosine at 783, O4'-phospho-L-tyrosine at 1253
Follows, from another pathway: PI3K phosphorylates PIP2 to PIP3; Release of PLCG from FCGR; Active PLC-gamma1 dissociates from EGFR; p-4Y-PLCG1 dissociates from activated FGFR1; p-4Y-PLCG1 dissociates from activated FGFR2; p-4Y-PLCG1 dissociates from activated FGFR3; p-4Y-PLCG1 dissociates from activated FGFR4; Active PLCG1 dissociates from TrkA receptor; PLCG1 disassociates from VEGFR2 and translocate to PM
Leads to: step 4, step 3, step 2
Leads on, in another pathway, to: I(1,4,5)P3 transports from the cytosol to the nucleus; I(1,4,5)P3 is dephosphorylated to I(1,4)P2 by INPP5A/B at the plasma membrane; DAG and Ca+2 bind to PKC and tether it to membrane; I(1,4,5)P3 is dephosphorylated to I(1,4)P2 by INPP5(4) in the cytosol; Binding of IP3 to IP3 receptor; I(1,4,5)P3 is phosphorylated to I(1,3,4,5)P4 by ITPKA/B/C in the cytosol

Step 2. IP3 binds to the IP3 receptor, opening the endoplasmic reticulum Ca2+ channel
The IP3 receptor (IP3R) is an IP3-gated calcium channel. It is a large, homotetrameric protein, similar to other calcium channel proteins such as ryanodine. The four subunits form a 'four-leafed clover' structure arranged around the central calcium channel. Binding of ligands such as IP3 results in conformational changes in the receptor's structure that leads to channel opening.
Inputs: 4 IP3 [cytosol] + ITPR tetramers [endoplasmic reticulum membrane]
Outputs: ITPR:I(1,4,5)P3 tetramer [endoplasmic reticulum membrane]
Catalysed by: ITPR tetramers [endoplasmic reticulum membrane], ligand-gated calcium channel activity
Where:
  ITPR tetramers = any of ITPR1 tetramer, ITPR2 tetramer, ITPR3 tetramer
  ITPR1 tetramer = complex of 4 ITPR1
  ITPR2 tetramer = complex of 4 ITPR2
  ITPR3 tetramer = complex of 4 ITPR3
  ITPR:I(1,4,5)P3 tetramer = complex of 4 IP3, ITPR tetramers
Follows, from another pathway: PLC gamma 2-mediated PIP2 hydrolysis; PLC-gamma1 hydrolyses PIP2; BLNK (SLP-65) Signalosome hydrolyzes phosphatidyinositol bisphosphate forming diacylglycerol and inositol-1,4,5-trisphosphate; PI(4,5)P2 is hydrolysed to I(1,4,5)P3 and DAG by cytosolic PLC[2] at the plasma membrane; PI(4,5)P2 is hydrolysed to I(1,4,5)P3 and DAG by tethered PLC[1] at the plasma membrane; PL(C)D4:3xCa2+ hydrolse PI(4,5)P2 to I(1,4,5)P3 and DAG at the ER membrane; I(1,3,4,5)P4 is dephosphorylated to I(1,4,5)P3 by PTEN in the cytosol; I(1,4,5)P3 transports from the ER lumen to the cytosol; Activated Phospholipase C beta-1 hydrolyzes 1-Phosphatidyl-D-myo-inositol 4,5-bisphosphate; PIP2 hydrolysis; PLC beta-mediated PIP2 hydrolysis
Leads to: step 3
Leads on, in another pathway, to: Decreasing cGMP concentration promotes intracellular Ca2+ release in response to WNT

Step 3. IP3R:I(1,4,5)P3 tetramer transports Ca2+ from ER lumen to cytosol
IP3 promotes the release of intracellular calcium.
Inputs: Ca2+ [endoplasmic reticulum lumen]
Outputs: Ca2+ [cytosol]
Catalysed by: ITPR:I(1,4,5)P3 tetramer [endoplasmic reticulum membrane], ligand-gated calcium channel activity (active unit: ITPR tetramers)
Positive regulators: IP3 [cytosol]
Inhibited by: AHCYL1:NAD+:ITPR1:I(1,4,5)P3 tetramer [endoplasmic reticulum membrane] (active unit: AHCYL1:NAD+)
Where:
  AHCYL1:NAD+:ITPR1:I(1,4,5)P3 tetramer = complex of ITPR:I(1,4,5)P3 tetramer, AHCYL1:NAD+
  AHCYL1:NAD+ = complex of AHCYL1, NAD
Leads on, in another pathway, to: Exocytosis of Insulin; Protein Kinase C beta (PKC-beta, PRKCB) is activated; DAG and Ca+2 bind to PKC and tether it to membrane; STIM1 oligomerizes; Calcium binds calmodulin; Ca-dependent events

Step 4. DAG stimulates protein kinase C-delta
Diacylglycerol (DAG) positively regulates the autophosphorylation of protein kinase C-delta (PKC-delta), which stimulates ERK1/2 and triggers neurite outgrowth. DAG also stimulates the translocation of PKC from the cytosol to the plasma membrane. PKC-delta contributes to growth factor specificity and response to neuronal cells by promoting cell-type-specific differences in growth factor signalling. DAG can also activate PKC-epsilon in the same manner (Newton 2001).
Inputs: PKC-delta/epsilon [cytosol] + 3 ATP [cytosol]
Outputs: 3 ADP [cytosol] + Phospho-PKC-delta/epsilon [plasma membrane]
Catalysed by: PKC-delta/epsilon [cytosol], diacylglycerol-dependent, calcium-independent serine/threonine kinase activity (EC 2.7.11.13)
Positive regulators: DAG [plasma membrane]
Where:
  PKC-delta/epsilon = any of PRKCD, PRKCE
  Phospho-PKC-delta/epsilon = any of p-T507,S645,S664-PRKCD(1-676), p-T566,T710,S729-PRKCE
  p-T507,S645,S664-PRKCD(1-676): with O-phospho-L-threonine at 507, O-phospho-L-serine at 645, O-phospho-L-serine at 664
  p-T566,T710,S729-PRKCE: with O-phospho-L-threonine at 566, O-phospho-L-threonine at 710, O-phospho-L-serine at 729
References, PMID: 11749377, 16678913
Follows, from another pathway: PI(4,5)P2 is hydrolysed to I(1,4,5)P3 and DAG by cytosolic PLC[2] at the plasma membrane; PI(4,5)P2 is hydrolysed to I(1,4,5)P3 and DAG by tethered PLC[1] at the plasma membrane
Leads on, in another pathway, to: Hydrolysis of PC to PA by PLD

Members (sub-pathways included) (41): ADCY1, ADCY2, ADCY3, ADCY4, ADCY5, ADCY6, ADCY7, ADCY8, ADCY9, AHCYL1, CALM1, CAMK2A, CAMK2B, CAMK2D, CAMK2G, CAMK4, CAMKK1, CAMKK2, CREB1, GRK2, ITPR1, ITPR2, ITPR3, KPNA2, NBEA, PDE1A, PDE1B, PDE1C, PLCG1, PRKACA, PRKACB, PRKACG, PRKAR1A, PRKAR1B, PRKAR2A, PRKAR2B, PRKCA, PRKCD, PRKCE, PRKCG, PRKX

Name of the pathway: DAG and IP3 signaling
Reactome R-HSA-1489509

Parent pathway: Intracellular signaling by second messengers
Child pathways:
- CaM pathway

This pathway describes the generation of DAG and IP3 by the PLCgamma-mediated hydrolysis of PIP2 and the subsequent downstream signaling events.
References, PMID: 16260143